EC 2.3.1.127: ornithine N-benzoyltransferase

Class: Transferases (EC 2.-.-.-) > Acyltransferases (EC 2.3.-.-) > Transferring groups other than amino-acyl groups (EC 2.3.1.-)
Reaction catalysed:
- 2 benzoyl-CoA + L-ornithine = N(2),N(5)-dibenzoyl-L-ornithine + 2 CoA + 2 H(+)
Rhea reactions: 2 benzoyl-CoA + L-ornithine = N(2),N(5)-dibenzoyl-L-ornithine + 2 CoA + 2 H(+) (RHEA:16929)
